T-LGL Survival Network 2011 (SBML model, repository KevinJChen/cellcollective) (part 1 of 3)

Publication: PMID 22102804

The blood cancer T cell large granular lymphocyte (T-LGL) leukemia is a chronic disease characterized by a clonal proliferation of cytotoxic T cells. As no curative therapy is yet known for this disease, identification of potential therapeutic targets is of immense importance. In this paper, we perform a comprehensive dynamical and structural analysis of a network model of this disease. By employing a network reduction technique, we identify the stationary states (fixed points) of the system, representing normal and diseased (T-LGL) behavior, and analyze their precursor states (basins of attraction) using an asynchronous Boolean dynamic framework. This analysis identifies the T-LGL states of 54 components of the network, out of which 36 (67%) are corroborated by previous experimental evidence and the rest are novel predictions. We further test and validate one of these newly identified states experimentally. Specifically, we verify the prediction that the node SMAD is over-active in leukemic T-LGL by demonstrating the predominant phosphorylation of the SMAD family members Smad2 and Smad3. Our systematic perturbation analysis using dynamical and structural methods leads to the identification of 19 potential therapeutic targets, 68% of which are corroborated by experimental evidence. The novel therapeutic targets provide valuable guidance for wet-bench experiments. In addition, we successfully identify two new candidates for engineering long-lived T cells necessary for the delivery of virus and cancer vaccines. Overall, this study provides a bird's-eye-view of the avenues available for identification of therapeutic targets for similar diseases through perturbation of the underlying signal transduction network.

Compartments: extracellular; cytosol

Species
- PDGF [extracellular]: symbol S_10; fixed. External activator in the 2008 T-LGL Survival Signaling Network
- TAX [extracellular]: symbol S_21; fixed. External activator in the 2008 T-LGL Survival Signaling Network
- IL15 [extracellular]: symbol S_27; fixed. External activator in the 2008 T-LGL Survival Signaling Network
- Stimuli [extracellular]: symbol S_46; fixed. External activator in the 2008 T-LGL Survival Signaling Network
- CD45 [extracellular]: symbol S_51; fixed. Protein Tyrosine Phosphatase, receptor type, C UniProt ID: P08575
- Stimuli2 [extracellular]: symbol S_53; fixed. External activator in the 2008 T-LGL Survival Signaling Network
- IL2RB [cytosol]: symbol S_1; initial 0; levels 0-1. Formation of the interleukin 2 low affinity receptor complex with interleukin 2 receptor, beta, gamma, also response to interleukin 15 UniProt Accession ID: P14784
- TBET [cytosol]: symbol S_2; initial 0; levels 0-1. T-box expressed in T cells T-box 21 (TBX21) UniProt Accession ID: Q9UL17
- TRADD [cytosol]: symbol S_3; initial 0; levels 0-1. TNFRSF1A-associated via death domain [Homo sapiens (human)]
- Caspase [cytosol]: symbol S_4; initial 0; levels 0-1. Caspase3, Apoptosis cysteine related peptidase UniProt Accession ID: P42574
- LCK [cytosol]: symbol S_5; initial 0; levels 0-1. lymphocyte specific Src-family protein tyrosine kinase p56lck UniProt ID: P06239 Gene Name: LCK
- sFas [cytosol]: symbol S_6; initial 0; levels 0-1. Fas (TNF receptor superfamily, member 6)
- IAP [cytosol]: symbol S_7; initial 0; levels 0-1. baculoviral IAP repeat-containing 2 (BIRC2) UniProt Accession ID: Q13490 baculoviral IAP repeat-containing 3 (BIRC3) UniProt Accession ID: Q13489 baculoviral IAP repeat-containing 4 (BIRC4)
- IL2RBT [cytosol]: symbol S_8; initial 0; levels 0-1. transcript of interleukin 2 receptor, beta; presence of the interleukin 2 low affinity receptor complex; also response to interleukin 15
- CREB [cytosol]: symbol S_9; initial 0; levels 0-1. cAMP responsive element binding protein 1 Cyclic AMP-responsive element-binding protein 1 UniProt ID: P16220 Gene Name: CREB1
- STAT3 [cytosol]: symbol S_11; initial 0; levels 0-1. signal transducer and activator of transcription 3 (acute-phase response factor) (STAT3) UniProt Accession ID: P40763 Gene Name: STAT3 Gene ID: 6774 signal tra
- A20 [cytosol]: symbol S_12; initial 0; levels 0-1. Tumor necrosis factor, alpha-induced protein 3 UniProt Accession ID: P21580
- SOCS [cytosol]: symbol S_13; initial 0; levels 0-1. Cytokine inducible SH2-containing protein [Homo sapiens (human)]
- NFKB [cytosol]: symbol S_14; initial 0; levels 0-1. nuclear factor of kappa light polypeptide gene enhancer in B-cells 1 & RELA
- TPL2 [cytosol]: symbol S_15; initial 0; levels 0-1. Mitogen-activated protein kinase kinase kinase 8 [Homo sapiens (human)] UniProt Accession ID: P41279
- GRB2 [cytosol]: symbol S_16; initial 0; levels 0-1. Growth factor receptor-bound protein 2 UniProt ID: P62993 Gene Name: GRB2 Gene ID: 2885
- MEK [cytosol]: symbol S_17; initial 0; levels 0-1. mitogen-activated protein kinase kinase 1 MAP2K5: UniProt Accession ID: Q13163 MAP2K6: UniProt Accession ID: P52564 MAP2K3: UniProt Accession ID: P467
- GAP [cytosol]: symbol S_18; initial 0; levels 0-1. GTPase-activating protein 1 (GAP1) [fruit fly] UniProt ID: P48423 Gene Name: gap1
- P27 [cytosol]: symbol S_19; initial 0; levels 0-1. cyclin-dependent kinase inhibitor 2B (CDKN2B) UniProt Accession ID: P42772 cyclin-dependent kinase inhibitor 1A (CDKN1A) UniProt Accession ID: Q6FI05 cyclin-dependent kinase inhibitor 1B (CDKN1B) UniProt
- P2 [cytosol]: symbol S_20; initial 0; levels 0-1. T cell activation signal stimulation
- ZAP70 [cytosol]: symbol S_22; initial 0; levels 0-1. zeta-chain (TCR) associated protein kinase 70kDa
- TCR [cytosol]: symbol S_23; initial 0; levels 0-1. Zeta-chain (TCR) associated protein kinase 70kDa [Homo sapiens(human)]
- PLCG1 [cytosol]: symbol S_24; initial 0; levels 0-1. Phospholipase C, gamma 1 UniProt Accession ID: Q4LE43
- FasT [cytosol]: symbol S_25; initial 0; levels 0-1. transcript of Fas (TNF receptor superfamily, member 6)
- S1P [cytosol]: symbol S_26; initial 0; levels 0-1. Sphingosine-1-phosphate PubChem ID: 5283560
- Apoptosis [cytosol]: symbol S_28; initial 0; levels 0-1. Cell death
- IFNGT [cytosol]: symbol S_29; initial 0; levels 0-1. transcript of interferon, gamma
- ERK [cytosol]: symbol S_30; initial 0; levels 0-1. From the paper [1]: MAPK1 = mitogen-activated protein kinase 1 UniProt ID: P28482 Gene Name: MAPK1 Gene ID: 5594 MAPK3 = mitogen-activated protein kinase 3
- PI3K [cytosol]: symbol S_31; initial 0; levels 0-1. PIK3CA = phosphoinositide-3-kinase, catalytic, alpha polypeptide UniProt ID: P42336
- IL2 [cytosol]: symbol S_32; initial 0; levels 0-1. Interleukin 2 [Homo sapiens (human)]
- Ceramide [cytosol]: symbol S_33; initial 0; levels 0-1. Ceramide, a small molecule for more info: http://www.ncbi.nlm.nih.gov/mesh/68002518
- DISC [cytosol]: symbol S_34; initial 0; levels 0-1. Death inducing signaling complex UniProt AcessionID: O14763 For more info: http://www.ncbi.nlm.nih.gov/mesh/?term=death+inducing+signaling+complex
- RANTES [cytosol]: symbol S_35; initial 0; levels 0-1. CCL5 chemokine (C-C motif) ligand 5 RANTES Overexpression; elevation in patient sera 9 UniProt AccessionID: P13501 CCL3 chemokine (C-C motif) ligand 3 MIP-1-alp
- IL2RAT [cytosol]: symbol S_36; initial 0; levels 0-1. transcript of interleukin 2 recoptor, alpha
- SPHK1 [cytosol]: symbol S_37; initial 0; levels 0-1. sphingosine kinase 1 UniProt AccessionID: Q9NYA1 Fore more info: http://www.ncbi.nlm.nih.gov/mesh/67022648